RHEA:34467: valerena-4,7(11)-diene synthase

Enzyme classification: EC 4.2.3.139, valerena-4,7(11)-diene synthase
Equation: (2E,6E)-farnesyl diphosphate = valerena-4,7(11)-diene + diphosphate
Participants:
- (2E,6E)-farnesyl diphosphate [2-trans,6-trans-farnesyl diphosphate(3−)]: CHEBI:175763; formula C15H25O7P2, charge -3; SMILES CC(C)=CCC/C(C)=C/CC/C(C)=C/COP(=O)([O-])OP(=O)([O-])[O-]
- valerena-4,7(11)-diene: CHEBI:68625; formula C15H24, charge 0; SMILES CC(C)=C[C@@H]1CC[C@@H](C)[C@H]2CCC(C)=C12
- diphosphate [diphosphate(3−)]: CHEBI:33019; formula HO7P2, charge -3; SMILES O=P([O-])([O-])OP(=O)([O-])O
Reaction SMILES (left to right): CC(C)=CCC/C(C)=C/CC/C(C)=C/COP(=O)([O-])OP(=O)([O-])[O-]>>[H][C@]12CCC(C)=C1[C@H](C=C(C)C)CC[C@H]2C.O=P([O-])([O-])OP(=O)([O-])O
Status: approved, chemically balanced.
Gene Ontology function: GO:0102412 valerena-4,7(11)-diene synthase activity
Cross-references: MetaCyc RXN-13769; KEGG R10275

Enzymes curated in Swiss-Prot (1 proteins, 1 organisms):
- Valeriana officinalis (Valerian) (Garden heliotrope): TPS2, Valerena-4,7(11)-diene synthase (J9R5V4; experimental; PMID:22776156)

Literature: PMID:22776156, PMID:23243312
